NAD(+) biosynthesis in Parastagonospora nodorum (strain SN15 / ATCC MYA-4574 / FGSC 10173) (Glume blotch fungus) (Phaeosphaeria nodorum)

Class: Cofactor biosynthesis

Sub-pathway: quinolinate from L-kynurenine
Step 1 of 3: Kynurenine 3-monooxygenase, gene BNA4, UniProt Q0V5K1, EC 1.14.13.9
  L-kynurenine + NADPH + O2 + H(+) = 3-hydroxy-L-kynurenine + NADP(+) + H2O [RHEA:20545]
  Cofactors: FAD
  Location: Mitochondrion outer membrane
  Function: Catalyzes the hydroxylation of L-kynurenine (L-Kyn) to form 3-hydroxy-L-kynurenine (L-3OHKyn). Required for synthesis of quinolinic acid.
  Evidence for the pathway: by sequence model
Step 2 of 3: Kynureninase 1, gene BNA5-1, UniProt Q0UIN2, EC 3.7.1.3
  L-kynurenine + H2O = anthranilate + L-alanine + H(+) [RHEA:16813]
  3-hydroxy-L-kynurenine + H2O = 3-hydroxyanthranilate + L-alanine + H(+) [RHEA:25143]
  Cofactors: pyridoxal 5'-phosphate
  Location: Cytoplasm
  Evidence for the pathway: by sequence model
Step 2 of 3: Kynureninase 2, gene BNA5-2, UniProt Q0UZK0, EC 3.7.1.3
  L-kynurenine + H2O = anthranilate + L-alanine + H(+) [RHEA:16813]
  3-hydroxy-L-kynurenine + H2O = 3-hydroxyanthranilate + L-alanine + H(+) [RHEA:25143]
  Cofactors: pyridoxal 5'-phosphate
  Location: Cytoplasm
  Evidence for the pathway: by sequence model
